Clot formation
Sepsis: Multiple Abnormalities, Heterogeneous Responses, and Evolving Understanding. Kendra N. Iskander, et al. Physiol Rev. 2013 Jul;93(3):1247-1288. PMC3962548, F2

Clot formation. Coagulation is an amplified cascade that begins with exposure of a few initiating molecules and ends with many thousands of thrombin molecules. The initiators are tissue factor (extrinsic pathway; primary in vivo initiator of coagulation) or contact activation of factors XII and XI (intrinsic pathway). Subsequent reactions repeat a simple amplification unit: a cofactor (green) binds an enzyme (red) on a phospholipid surface (lime green). This assembled trimeric complex binds a circulating zymogen precursor (yellow) so that the complexed enzyme can cleave and activate it. A new enzyme is created, and this is incorporated into the next amplification unit for activation of the next zymogen precursor. Each step requires calcium (factor IV), and activated platelets provide the majority of the phospholipid surfaces needed. By this mechanism, the prothrombinase complex (factors Xa, Va, phospholipid) cleaves prothrombin (factor II), releasing fragment 1.2 and creating thrombin. Thrombin removes fibrinopeptides A and B from fibrinogen, which creates fibrin. The fibrin monomers aggregate and are cross-linked into an insoluble fibrin mesh. This provides surfaces necessary for the fibrinolytic pathway, another set of activators and enzymes that cleave the clot and release clot fragments (fibrin degradation products, FDP; d-dimer) into the circulation. Thrombin is pluripotent, acting as a coagulation enzyme, a mitogenic growth factor, and a proinflammatory mediator. Thrombin activates protease-activated receptors (PARs) on platelets and endothelial cells to propagate inflammation signaling. Many feedback loops in the coagulation cascade fine-tune clot formation to serve the needs of the immediate environment. In a patient with severe sepsis and DIC, uncontrolled coagulation results in consumption of coagulation factors and platelets, which paradoxically create a bleeding risk and considerable therapeutic challenges.
